MIR4533 (Homo sapiens): relations recorded in Comparative Toxicogenomics Database

MIR4533 is affected by sodium arsenite [PMID 28972549].